Oncogenes and tumor suppressors associated with the regulation of autophagy
Autophagy and cancer. Kyeong Sook Choi. Exp Mol Med. 2012 Feb 29;44(2):109-120. PMC3296807, F1

Oncogenes and tumor suppressors associated with the regulation of autophagy. Tumor suppressors (blue) except for cytoplasmic p53 are among the factors positively regulating autophagy, whereas oncogene products (pink) inhibit autophagy. Growth factor signaling activates the PI3K/Akt/mTOR axis resulting in autophagy inhibition. In contrast, class III PI3K activates autophagy. Low cellular energy levels with increased AMP/ATP ratio activate the LKB1-AMPK-mTOR pathway to also upregulate autophagy. p53 exhibits complex autophagy regulation, as nuclear p53 activated by genotoxic or oncogenic stress positively regulates autophagy by inhibiting mTOR in an activated AMPK- and TSC1/TSC2-dependent manner, whereas cytoplasmic p53 can suppress autophagy.

Possible Homo sapiens genes, matched automatically to the figure's text: PTEN, TSC1, TSC2, RHEB, MTOR, MLST8, BAD, BNIP3, E2F1, BAX
